Relations of Homo sapiens OR2L8 in Comparative Toxicogenomics Database, through Pathway Commons

OR2L8 is affected by benzo[a]pyrene [PMID 27901495].